Pathway: protein lipoylation via endogenous pathway
Organism: Pisum sativum (Garden pea) (Lathyrus oleraceus)

Class: Protein modification

Sub-pathway: protein N(6)-(lipoyl)lysine from octanoyl-[acyl-carrier-protein]
Step 2 of 2: Lipoyl synthase 1, mitochondrial, gene LIP1-1, UniProt Q3LSN4, EC 2.8.1.8
  [[Fe-S] cluster scaffold protein carrying a second [4Fe-4S](2+) cluster] + N(6)-octanoyl-L-lysyl-[protein] + 2 oxidized [2Fe-2S]-[ferredoxin] + 2 S-adenosyl-L-methionine + 4 H(+) = [[Fe-S] cluster scaffold protein] + N(6)-[(R)-dihydrolipoyl]-L-lysyl-[protein] + 4 Fe(3+) + 2 hydrogen sulfide + 2 5'-deoxyadenosine + 2 L-methionine + 2 reduced [2Fe-2S]-[ferredoxin] [RHEA:16585]
  Cofactors: [4Fe-4S] cluster
  Location: Mitochondrion
  Evidence for the pathway: by sequence model
Step 2 of 2: Lipoyl synthase 2, mitochondrial, gene LIP1-2, UniProt Q3LSN5, EC 2.8.1.8
  [[Fe-S] cluster scaffold protein carrying a second [4Fe-4S](2+) cluster] + N(6)-octanoyl-L-lysyl-[protein] + 2 oxidized [2Fe-2S]-[ferredoxin] + 2 S-adenosyl-L-methionine + 4 H(+) = [[Fe-S] cluster scaffold protein] + N(6)-[(R)-dihydrolipoyl]-L-lysyl-[protein] + 4 Fe(3+) + 2 hydrogen sulfide + 2 5'-deoxyadenosine + 2 L-methionine + 2 reduced [2Fe-2S]-[ferredoxin] [RHEA:16585]
  Cofactors: [4Fe-4S] cluster
  Location: Mitochondrion
  Function: Catalyzes the radical-mediated insertion of two sulfur atoms into the C-6 and C-8 positions of the octanoyl moiety bound to the lipoyl domains of lipoate-dependent enzymes, thereby converting the octanoylated domains into lipoylated derivatives.
  Evidence for the pathway: by sequence model
